Ligand: TPH1
Organism: Homo sapiens
Protein name: Tryptophan 5-hydroxylase 1

Receptors in cell-cell communication lists:
- HTR1A (5-hydroxytryptamine receptor 1A): listed by CellTalkDB, HPMR (via LIANA), LIANA consensus, LRdb, NicheNet v1, NicheNet v2, OmniPath ligrecextra, iTALK; stimulation; PMID 32196115, 10953292
- HTR1B (5-hydroxytryptamine receptor 1B): listed by CellTalkDB, HPMR (via LIANA), LIANA consensus, LRdb, NicheNet v1, NicheNet v2, OmniPath ligrecextra, iTALK; stimulation; PMID 32196115, 10953292
- HTR1E (5-hydroxytryptamine receptor 1E): listed by CellTalkDB, HPMR (via LIANA), LIANA consensus, LRdb, NicheNet v1, NicheNet v2, OmniPath ligrecextra, iTALK; stimulation; PMID 32196115, 10953292
- HTR1F (5-hydroxytryptamine receptor 1F): listed by CellTalkDB, HPMR (via LIANA), LIANA consensus, LRdb, NicheNet v1, NicheNet v2, OmniPath ligrecextra, iTALK; stimulation; PMID 32196115, 10953292
- HTR2A (5-hydroxytryptamine receptor 2A): listed by CellTalkDB, HPMR (via LIANA), LIANA consensus, LRdb, NicheNet v1, NicheNet v2, OmniPath ligrecextra, iTALK; stimulation; PMID 32196115, 10953292
- HTR2B (5-hydroxytryptamine receptor 2B): listed by CellTalkDB, HPMR (via LIANA), LIANA consensus, LRdb, NicheNet v1, NicheNet v2, OmniPath ligrecextra, iTALK; stimulation; PMID 32196115, 10953292
- HTR2C (5-hydroxytryptamine receptor 2C): listed by CellTalkDB, HPMR (via LIANA), LIANA consensus, LRdb, NicheNet v1, NicheNet v2, OmniPath ligrecextra, iTALK; stimulation; PMID 32196115, 10953292
- HTR4 (5-hydroxytryptamine receptor 4): listed by CellTalkDB, HPMR (via LIANA), LIANA consensus, LRdb, NicheNet v1, NicheNet v2, OmniPath ligrecextra, iTALK; stimulation; PMID 32196115, 10953292
- HTR5A (5-hydroxytryptamine receptor 5A): listed by CellTalkDB, HPMR (via LIANA), LIANA consensus, LRdb, NicheNet v1, NicheNet v2, OmniPath ligrecextra, iTALK; stimulation; PMID 32196115, 10953292
- HTR6 (5-hydroxytryptamine receptor 6): listed by CellTalkDB, HPMR (via LIANA), LIANA consensus, LRdb, NicheNet v1, NicheNet v2, OmniPath ligrecextra, iTALK; stimulation; PMID 32196115, 10953292
- HTR7 (5-hydroxytryptamine receptor 7): listed by CellTalkDB, HPMR (via LIANA), LIANA consensus, LRdb, NicheNet v1, NicheNet v2, OmniPath ligrecextra, iTALK; stimulation; PMID 32196115, 10953292
- HTR1D (5-hydroxytryptamine receptor 1D): listed by CellTalkDB, LIANA consensus, LRdb, NicheNet v1, NicheNet v2, OmniPath ligrecextra, iTALK; stimulation; PMID 32196115
- GPR119 (Glucose-dependent insulinotropic receptor): listed by HPMR (via LIANA)
- GPR26 (G protein-coupled receptor 26): listed by HPMR (via LIANA)
- MTNR1A (Melatonin receptor type 1A): listed by Pavlicev 2017
- MTNR1B (Melatonin receptor type 1B): listed by Pavlicev 2017